beta-Carotene <=> Echinenone
KEGG reaction R12179

## Equation
beta-Carotene <=> Echinenone

## Compounds
* beta-Carotene (C02094, C40H56)
* Echinenone (C08592, C40H54O)

## Substrate-product pairs
* beta-Carotene / Echinenone (RC01900)

## Pathways
* Carotenoid biosynthesis (map00906)
* Metabolic pathways (map01100)
* Biosynthesis of secondary metabolites (map01110)

## Orthologs
* beta-carotene ketolase (CrtO type) (crtO, K02292)

## Comment
* incomplete reaction
